Category: StructuralAndAdhesion;UPK3
Organism: Homo sapiens
Source: Surfaceome, subclasses

Members (3):
1. UPK3A, UPK3B, UPK3BL1